Pathway figure: Regulation of mTOR on Th17 cell differentiation
Paper: The Regulatory Effects of mTOR Complexes in the Differentiation and Function of CD4+ T Cell Subsets. Peng Wang, et al. J Immunol Res. 2020;2020:3406032. PMC7195637, F5
Possible Homo sapiens genes, matched automatically to the figure's text: MTOR, DEPTOR, SOCS3, STAT3, HIF1A, GFI1, RORC
Possible Mus musculus genes, matched automatically to the figure's text: Mtor, Deptor, Socs3, Stat3, Hif1a, Gfi1, Rorc

Caption: The regulation of mTOR on Th17 cell differentiation. Th17 cell differentiation is regulated mainly by mTORC1. mTORC1 positively regulates the Rorc expression and Th17 cell differentiation through the following pathways: (1) inhibiting the expression of SOCS3, which could inhibit the activation of STAT4; (2) regulating the expression of Rorc through the SGK1-Gfi1 signaling pathway; (3) promoting the nuclear translocation of RORγ through S6K2; and (4) activating the HIF1α-dependent glycolytic pathway.
